Possible Homo sapiens genes, matched automatically to the figure's text: SMAD1, SMAD5, SMAD4, HJV, NEO1, HFE, TF, BAMBI, LEMD3, IFNG, SMAD7, TNF, RBX1, THSD4, SMURF1, SMURF2, SKI, NCOR1, THBS1, LTBP1, SMAD2, SMAD3, E2F4, EMP3, DAXX, RHOA, FST, NODAL

Caption: TGF-beta signaling pathway linked with the endometriosis-causal SNP rs440837 (A > G) ZBTB10 and 5 proxy SNPs (KEGG program data, https://www.kegg.jp/kegg-bin/show_pathway?hsa04350# (accessed on 26 October 2025))
Paper: Gene Polymorphisms Determining Sex Hormone-Binding Globulin Levels and Endometriosis Risk. Tatiana Ponomareva, et al. Int J Mol Sci. 2025 Dec;26(23). PMC12691900, F5
Pathway figure: TGF-beta signaling pathway linked with the endometriosis-causal SNP rs440837 (A > G) ZBTB10 and 5 proxy SNPs (KEGG program data, https://www
